# Jinryobyakujutsusan
KEGG drug D09094
Also called: Jinreibyakujutsusan

Properties
  Component: Ginseng, Poria sclerotium, (Atractylodes lancea rhizome | Atractylodes rhizome), Coix seed, Dolichos seed, Nelumbo seed, Platycodon root, Amomum seed, Glycyrrhiza, Dioscorea rhizome

Efficacy
  Analeptic, Antidiarrheal, Digestant, Stomachic

Classification
  Classification of Japanese OTC drugs > Kampo preparations > 78 Kampo formulas (210 formulas)
  Risk category of Japanese OTC drugs > Second-class OTC drugs > TCM formulas > Jinreibyakujutsusan
  Traditional Chinese Medicine in Japan > Formulas > Formulas for stomach > Antidiarrheal and antiemetic formulas
  Traditional Chinese Medicine in Japan > Formulas > Formulas for Qi > Formulas for replenishing Qi

Cross-references
  PubChem: 96025774
